C2H2 ZF; AT hook
Organism: Homo sapiens
Source: Lambert2018, binding domain

Members (4):
PATZ1, ZBTB24, ZNF524, ZNF653